EC 2.3.1.145: piperidine N-piperoyltransferase (BRENDA)
Reaction: (E,E)-Piperoyl-CoA + piperidine = CoA + N-[(E,E)-piperoyl]-piperidine
Class: Transferases > Acyltransferases > Transferring groups other than aminoacyl groups
Synonyms: piperidine piperoyltransferase, piperoyl-CoA:piperidine N-piperoyltransferase
KEGG pathways: Tropane, piperidine and pyridine alkaloid biosynthesis
MetaCyc pathways: piperine biosynthesis

Geisler, J.G.; Gross, G.G. The biosynthesis of piperine in Piper nigrum (1990), Phytochemistry, 29, 489-492.
Organisms: Piper nigrum
Natural substrates and products: (E,E)-piperoyl-CoA + piperidine -> CoA + N-[(E,E)-piperoyl]-piperidine
Substrates and products: piperoyl-CoA + 3-pyrroline -> CoA + piperoyl-(3-pyrroline) (25% of activity with piperidine); piperoyl-CoA + pyrrolidine -> CoA + piperoylpyrrolidine (76% of activity with piperidine)
KM: 3.8 mM for piperoyl-CoA; 10 mM for piperidine
Source tissue: shoot
Temperature optimum: 30 °C
Thermal stability: 40-42 °C (heat-denaturation)
Stability: 10 mM 2-mercaptoethanol stabilizes; preparations are to be carried out at 0-4°C
Storage: 0-4°C, enzyme stored as ammonium sulfate paste loses 20-25% of activity within one week, completely inactive after two weeks; diluted enzyme stored after anion-exchange chromatography is unstable
Oxidation stability: cell homogenate has to be supplemented with 50 mM ascorbic acid as antioxidant
Purification: partial